lycopaoctaene synthase
Rhea reaction RHEA:58176

Enzyme classification: EC 2.5.1.148, lycopaoctaene synthase
Equation: 2 (2E,6E,10E)-geranylgeranyl diphosphate + NADPH + H(+) = all-trans-lycopaoctaene + 2 diphosphate + NADP(+)
Left side:
- 2 x (2E,6E,10E)-geranylgeranyl diphosphate [2-trans,6-trans,10-trans-geranylgeranyl diphosphate(3−)]: CHEBI:58756; formula C20H33O7P2, charge -3; SMILES CC(C)=CCC/C(C)=C/CC/C(C)=C/CC/C(C)=C/COP(=O)([O-])OP(=O)([O-])[O-]
- NADPH [NADPH(4−)]: CHEBI:57783; formula C21H26N7O17P3, charge -4; SMILES NC(=O)C1=CN([C@@H]2O[C@H](COP(=O)([O-])OP(=O)([O-])OC[C@H]3O[C@@H](n4cnc5c(N)ncnc54)[C@H](OP(=O)([O-])[O-])[C@@H]3O)[C@@H](O)[C@H]2O)C=CC1
- H(+) [hydron]: CHEBI:15378; formula H, charge 1; SMILES [H+]
Right side:
- all-trans-lycopaoctaene [lycopaoctaene]: CHEBI:142538; formula C40H66, charge 0; SMILES CC(C)=CCC/C(C)=C/CC/C(C)=C/CC/C(C)=C/CC/C=C(\C)CC/C=C(\C)CC/C=C(\C)CCC=C(C)C
- NADP(+) [NADP(3−)]: CHEBI:58349; formula C21H25N7O17P3, charge -3; SMILES NC(=O)c1ccc[n+]([C@@H]2O[C@H](COP(=O)([O-])OP(=O)([O-])OC[C@H]3O[C@@H](n4cnc5c(N)ncnc54)[C@H](OP(=O)([O-])[O-])[C@@H]3O)[C@@H](O)[C@H]2O)c1
- 2 x diphosphate [diphosphate(3−)]: CHEBI:33019; formula HO7P2, charge -3; SMILES O=P([O-])([O-])OP(=O)([O-])O
Reaction SMILES (left to right): CC(C)=CCC/C(C)=C/CC/C(C)=C/CC/C(C)=C/COP(=O)([O-])OP(=O)([O-])[O-].CC(C)=CCC/C(C)=C/CC/C(C)=C/CC/C(C)=C/COP(=O)([O-])OP(=O)([O-])[O-].NC(=O)C1=CN([C@@H]2O[C@H](COP(=O)([O-])OP(=O)([O-])OC[C@H]3O[C@@H](N4C=NC5=C4N=CN=C5N)[C@H](OP(=O)([O-])[O-])[C@@H]3O)[C@@H](O)[C@H]2O)C=CC1.[H+]>>CC(C)=CCC/C(C)=C/CC/C(C)=C/CC/C(C)=C/CC/C=C(\C)CC/C=C(\C)CC/C=C(\C)CCC=C(C)C.O=P([O-])([O-])OP(=O)([O-])O.O=P([O-])([O-])OP(=O)([O-])O.NC(=O)C1=CC=C[N+]([C@@H]2O[C@H](COP(=O)([O-])OP(=O)([O-])OC[C@H]3O[C@@H](N4C=NC5=C4N=CN=C5N)[C@H](OP(=O)([O-])[O-])[C@@H]3O)[C@@H](O)[C@H]2O)=C1
Status: approved, chemically balanced.
Cross-references: MetaCyc RXN-19160
Comment: Multi-step reaction: RHEA:22296 + RHEA:58180

Enzymes curated in Swiss-Prot (1 proteins, 1 organisms):
- Botryococcus braunii (Green alga): LOS, Lycopaoctaene synthase (A0A142ZC57; experimental; PMID:27050299)

Literature: PMID:28813599, PMID:27050299
